MNXR195019: reaction in the MetaNetX namespace

Reaction: Leu-Lys (MNXM1106705) = L-Leucyl-D-lysine (MNXM1137343)
Not balanced or not checked.
Compounds:
- Leu-Lys (MNXM1106705; chebi:73583), C12H25N3O3, charge 0, SMILES CC(C)C[C@H](N)C(=O)N[C@@H](CCCCN)C(=O)O
- L-Leucyl-D-lysine (MNXM1137343; sabiorkM:31736)
EC numbers: 5.1.1

The same reaction in each source database:
- SABIO-RK 15598: L-Leucyl-L-lysine = L-Leucyl-D-lysine
